TNRC6B (trinucleotide repeat containing 6B)
Signalling relations curated in SPIKE. Organism: Homo sapiens.

- Interacts with: UBQLN4 (Y2H) [PMID 16713569, 17145710]